EC 2.4.2.19: nicotinate-nucleotide diphosphorylase (carboxylating)

Reaction catalysed:
- nicotinate beta-D-ribonucleotide + CO2 + diphosphate = quinolinate + 5-phospho-alpha-D-ribose 1-diphosphate + 2 H(+)
Other names: nicotinate-nucleotide pyrophosphorylase (carboxylating); quinolinate phosphoribosyltransferase (decarboxylating)
Comments:
- The reaction is catalyzed in the opposite direction.
- Since quinolinate is synthesized from L-tryptophan in eukaryotes, but from L-aspartate in some prokaryotes, this is the first NAD+ biosynthesis enzyme shared by both eukaryotes and prokaryotes.
Class: Transferases (EC 2.-.-.-) > Glycosyltransferases (EC 2.4.-.-) > Pentosyltransferases (EC 2.4.2.-)
Rhea reactions: nicotinate beta-D-ribonucleotide + CO2 + diphosphate = quinolinate + 5-phospho-alpha-D-ribose 1-diphosphate + 2 H(+) (RHEA:12733)
Pathways recorded on its proteins:
- Cofactor biosynthesis; NAD(+) biosynthesis; nicotinate D-ribonucleotide from quinolinate (30)
- Alkaloid biosynthesis; nicotine biosynthesis (6)

Swiss-Prot proteins (30 in 26 organisms):
- Arabidopsis thaliana (Mouse-ear cress): QPT (Q9ZU32)
- Archaeoglobus fulgidus (strain ATCC 49558 / DSM 4304 / JCM 9628 / NBRC 100126 / VC-16): nadC (O28439)
- Bacillus subtilis (strain 168): nadC (P39666)
- Bos taurus (Bovine): QPRT (Q3T063)
- Dictyostelium discoideum (Social amoeba): qprt (Q75JX0)
- Escherichia coli (strain K12): nadC (P30011)
- Helicobacter pylori (strain ATCC 700392 / 26695) (Campylobacter pylori): nadC (O25909)
- Helicobacter pylori (strain J99 / ATCC 700824) (Campylobacter pylori J99): nadC (Q9ZJN2)
- Homo sapiens (Human): QPRT (Q15274)
- Methanocaldococcus jannaschii (strain ATCC 43067 / DSM 2661 / JAL-1 / JCM 10045 / NBRC 100440) (Methanococcus jannaschii): nadC (Q57916)
- Methanothermobacter thermautotrophicus (strain ATCC 29096 / DSM 1053 / JCM 10044 / NBRC 100330 / Delta H) (Methanobacterium thermoautotrophicum): nadC (O27860)
- Mus musculus (Mouse): Qprt (Q91X91)
- Mycobacterium leprae (strain TN): nadC (P46714)
- Mycobacterium tuberculosis (strain ATCC 25618 / H37Rv): nadC (P9WJJ7)
- Mycobacterium tuberculosis (strain CDC 1551 / Oshkosh): nadC (P9WJJ6)
- Nematostella vectensis (Starlet sea anemone): qprt (A7SG73)
- Nicotiana glauca (Glaucous tobacco) (Tree tobacco): QPT1 (B2RFT0), QPT2 (B2RFS9)
- Nicotiana tabacum (Common tobacco): QPT1a (A0A1S4D475), QPT1b (A0A1S4DF18), QPT2a (A0A1S4DFD3), QPT2b (A0A1S4CL59)
- Oryza sativa subsp. japonica (Rice): Os09g0553600 (Q0IZS0)
- Pseudomonas aeruginosa (strain ATCC 15692 / DSM 22644 / CIP 104116 / JCM 14847 / LMG 12228 / 1C / PRS 101 / PAO1): nadC (P30819)
- Rattus norvegicus (Rat): Qprt (Q5I0M2)
- Rhodospirillum rubrum: nadC (P77938)
- Saccharomyces cerevisiae (strain ATCC 204508 / S288c) (Baker's yeast): BNA6 (P43619)
- Salmonella typhimurium (strain LT2 / SGSC1412 / ATCC 700720): nadC (P30012)
- Sus scrofa (Pig): QPRT (I3LK75)
- Synechocystis sp. (strain ATCC 27184 / PCC 6803 / Kazusa): nadC (P74301)
